MNXR203588: reaction in the MetaNetX namespace

Reaction: FADH2 (MNXM1105762) + a 2-oxocarboxylate (MNXM730322) = FAD (MNXM1364149) + a (2R)-2-hydroxycarboxylate (MNXM729443)
Not balanced or not checked.
Compounds:
- FADH2 (MNXM1105762; chebi:58307), C27H33N9O15P2, charge -2, SMILES CC1=CC2=C(C=C1C)N(C[C@H](O)[C@H](O)[C@H](O)COP(=O)([O-])OP(=O)([O-])OC[C@H]1O[C@@H](N3C=NC4=C3N=CN=C4N)[C@H](O)[C@@H]1O)C1=C(N2)C(=O)NC(=O)N1
- a 2-oxocarboxylate (MNXM730322; chebi:35179), C2O3*, charge -1, SMILES [*]C(=O)C(=O)[O-]
- FAD (MNXM1364149; chebi:57692), C27H33N9O15P2, charge 0, SMILES CC1=CC2=C(C=C1C)N(C[C@H](O)[C@H](O)[C@H](O)COP(=O)(O)OP(=O)(O)OC[C@H]1O[C@@H](N3C=NC4=C3N=CN=C4N)[C@H](O)[C@@H]1O)C1=NC(=O)NC(=O)C1=N2
- a (2R)-2-hydroxycarboxylate (MNXM729443; chebi:58314), C2H2O3*, charge -1, SMILES [*][C@@H](O)C(=O)[O-]

The same reaction in each source database:
- Rhea 82511: a (2R)-2-hydroxycarboxylate + FAD + H(+) = a 2-oxocarboxylate + FADH2
